Text mining of the figure suggests these Homo sapiens genes: KRAS, TLR2, TLR4, NLRP3, TLR6, HMGB1, S100A12, IRAK1, MYD88, CD36, IL1B

Caption: Sterile inflammation and formation of inflammasome. Ox-LDL increases HMGB1 and S100A12 secretion which can bind to TLRs and RAGE to modulate inflammatory response via NF-κB pathway. Ox-LDL also interacts with CD36 resulting in further activation of macrophages. HMGB1 and S100 are DAMPs that activate the NLRP3 inflammasome through CD36-TLR4-TLR6 complex. Activation requires a priming signal which occurs via NF-κB. Many processes including K+ efflux, ATP release, ROS, Cathepsin-B all play a role in activating NLRP3 inflammasome. NLRP3 recruits caspase 1 which cleaves Pro-IL-1B, Pro-IL-18, and Gasdermin D. Gasdermin D leads to pyroptosis and release of proinflammatory DAMPs and cytokines further exacerbating the immune response.
Paper: Immunological Mechanisms Underlying Sterile Inflammation in the Pathogenesis of Atherosclerosis: Potential Sites for Intervention. Roland Truong, et al. Expert Rev Clin Immunol. ;17(1):37-50. PMC7906938, F2
Pathway figure: Immunological Mechanisms Underlying Sterile Inflammation in the Pathogenesis of Atherosclerosis: Potential Sites for Intervention
